RHEA:84611: (4Z,7Z)-decadienoyl-CoA + oxidized [electron-transfer flavoprotein] + H(+) = (2E,4Z,7Z)-decatrienoyl-CoA + reduced [electron-transfer flavoprotein]

Left side:
- (4Z,7Z)-decadienoyl-CoA [(4Z,7Z)-decadienoyl-CoA(4−)]: CHEBI:233850; formula C31H46N7O17P3S, charge -4; SMILES CC/C=C\C/C=C\CCC(=O)SCCNC(=O)CCNC(=O)[C@H](O)C(C)(C)COP(=O)([O-])OP(=O)([O-])OC[C@H]1O[C@@H](n2cnc3c(N)ncnc32)[C@H](O)[C@@H]1OP(=O)([O-])[O-]
- oxidized [electron-transfer flavoprotein]: GENERIC:10685; reactive part FAD (CHEBI:57692)
- H(+) [hydron]: CHEBI:15378; formula H, charge 1; SMILES [H+]
Right side:
- (2E,4Z,7Z)-decatrienoyl-CoA [(2E,4Z,7Z)-decatrienoyl-CoA(4−)]: CHEBI:233851; formula C31H44N7O17P3S, charge -4; SMILES CC/C=C\C/C=C\C=C\C(=O)SCCNC(=O)CCNC(=O)[C@H](O)C(C)(C)COP(=O)([O-])OP(=O)([O-])OC[C@H]1O[C@@H](n2cnc3c(N)ncnc32)[C@H](O)[C@@H]1OP(=O)([O-])[O-]
- reduced [electron-transfer flavoprotein]: GENERIC:10686; reactive part FADH2 (CHEBI:58307)
Reaction SMILES (left to right): CC/C=C\C/C=C\CCC(=O)SCCNC(=O)CCNC(=O)[C@H](O)C(C)(C)COP(=O)([O-])OP(=O)([O-])OC[C@H]1O[C@@H](N2C=NC3=C2N=CN=C3N)[C@H](O)[C@@H]1OP(=O)([O-])[O-].CC1=CC2=C(C=C1C)N(C[C@H](O)[C@H](O)[C@H](O)COP(=O)([O-])OP(=O)([O-])OC[C@H]1O[C@@H](N3C=NC4=C3N=CN=C4N)[C@H](O)[C@@H]1O)C1=NC(=O)[N-]C(=O)C1=N2.[H+]>>CC/C=C\C/C=C\C=C\C(=O)SCCNC(=O)CCNC(=O)[C@H](O)C(C)(C)COP(=O)([O-])OP(=O)([O-])OC[C@H]1O[C@@H](N2C=NC3=C2N=CN=C3N)[C@H](O)[C@@H]1OP(=O)([O-])[O-].CC1=CC2=C(C=C1C)N(C[C@H](O)[C@H](O)[C@H](O)COP(=O)([O-])OP(=O)([O-])OC[C@H]1O[C@@H](N3C=NC4=C3N=CN=C4N)[C@H](O)[C@@H]1O)C1=C(N2)C(=O)NC(=O)N1
Status: preliminary, chemically balanced.
Gene Ontology function: GO:0070991 medium-chain fatty acyl-CoA dehydrogenase activity
Comment: Inferred from experimental evidence in parent RHEA:14477.
Specific form of: a medium-chain 2,3-saturated fatty acyl-CoA + oxidized [electron-transfer flavoprotein] + H(+) = a medium-chain (2E)-enoyl-CoA + reduced [electron-transfer flavoprotein] (RHEA:14477)

Enzymes curated in Swiss-Prot (13 proteins, 6 organisms):
- Bos taurus (Bovine): ACADVL, Very long-chain specific acyl-CoA dehydrogenase, mitochondrial (P48818; physiological direction left-to-right; by similarity)
- Homo sapiens (Human): ACADL, Long-chain specific acyl-CoA dehydrogenase, mitochondrial (P28330; physiological direction left-to-right; curator inference; PMID:17564966); ACADVL, Very long-chain acyl-CoA dehydrogenase, mitochondrial (P49748; physiological direction left-to-right; curator inference; PMID:17564966); ACAD9, Complex I assembly factor ACAD9, mitochondrial (Q9H845; physiological direction left-to-right; curator inference; PMID:16020546, PMID:17564966)
- Macaca fascicularis (Crab-eating macaque) (Cynomolgus monkey): ACADL, Long-chain specific acyl-CoA dehydrogenase, mitochondrial (Q60HI0; physiological direction left-to-right; by similarity); ACADVL, Very long-chain specific acyl-CoA dehydrogenase, mitochondrial (Q8HXY7; physiological direction left-to-right; by similarity)
- Mus musculus (Mouse): Acadvl, Very long-chain specific acyl-CoA dehydrogenase, mitochondrial (P50544; physiological direction left-to-right; by similarity); Acadl, Long-chain specific acyl-CoA dehydrogenase, mitochondrial (P51174; physiological direction left-to-right; by similarity); Acad9, Complex I assembly factor ACAD9, mitochondrial (Q8JZN5; physiological direction left-to-right; by similarity)
- Rattus norvegicus (Rat): Acad9, Complex I assembly factor ACAD9, mitochondrial (B1WC61; physiological direction left-to-right; by similarity); Acadl, Long-chain specific acyl-CoA dehydrogenase, mitochondrial (P15650; physiological direction left-to-right; by similarity); Acadvl, Very long-chain specific acyl-CoA dehydrogenase, mitochondrial (P45953; physiological direction left-to-right; by similarity)
- Sus scrofa (Pig): ACADL, Long-chain specific acyl-CoA dehydrogenase, mitochondrial (P79274; physiological direction left-to-right; by similarity)

Literature: PMID:26474213
